Pathway figure: Inhibitory role of Smad7 in renal fibrosis and inflammation
Paper: Diverse Roles of TGF-β/Smads in Renal Fibrosis and Inflammation. Hui Yao Lan. Int J Biol Sci. 2011;7(7):1056-1067. PMC3174390, F4
Automatic matches of the figure's words to Homo sapiens gene names (unchecked): IL1B, SMAD7, SMAD4, SMAD3, SMAD2
Automatic matches of the figure's words to Mus musculus gene names (unchecked): Smad7, Smad4, Smad3, Smad2

Caption: Inhibitory role of Smad7 in renal fibrosis and inflammation. Overexpression of Smad7 prevents Smad2/3 from phosphorylation by degrading the TβRI as well as Smads via the ubiquitin degradation pathway (Ub), thereby inhibiting Smad3-dependent renal fibrosis in response to TGF-β1, AGEs, and angiotensin II (Ang II). In addition, overexpression of Smad7 can induce IκBα, an inhibitor of KF-κB, therefore inhibiting NF-κB-driven renal inflammation. Thus, Smad7 acts as a therapeutic agent for treatment of kidney diseases. Blue lines (symbols) indicate protective or negative regulation pathways, while red arrows (symbols) represent pathogenic or positive regulation pathways.
